A compound

Properties:
Formula: C7H6O6
Exact mass: 186.0164
Mol weight: 186.12

Reactions:
3,4-Dihydroxybenzoate + Oxygen <=> this compound (R01631, EC 1.13.11.3)
2-Carboxy-2,5-dihydro-5-oxofuran-2-acetate <=> this compound (R03307, EC 5.5.1.2)
3-Carboxy-2,5-dihydro-5-oxofuran-2-acetate <=> this compound (R03308, EC 5.5.1.5)

Pathways:
Benzoate degradation (map00362)
Polycyclic aromatic hydrocarbon degradation (map00624)
Metabolic pathways (map01100)
Microbial metabolism in diverse environments (map01120)
Degradation of aromatic compounds (map01220)

This compound is 3-Carboxy-cis,cis-muconate.
KEGG compound C01163
Also called: beta-Carboxy-cis,cis-muconate; cis,cis-Butadiene-1,2,4-tricarboxylate

Cross-references:
CAS: 1116-26-3
PubChem: 4390
ChEBI: 15749
KNApSAcK: C00007499
J-GLOBAL: J1.000.749F
